Organism: Homo sapiens
Location: Cell membrane; Endosome membrane; Membrane; Endoplasmic reticulum membrane; Golgi apparatus; Golgi stack membrane; Single-pass type I membrane protein; Single-pass type I membrane protein; Lysosome membrane; Lysosome membrane; Extracellular side; Single-pass type I membrane protein (Potential); Single-pass type I membrane protein (Potential); Single-pass type I membrane protein (Potential); Single-pass type I membrane protein (Potential); Single-pass type I membrane protein (Potential); Single-pass type I membrane protein (Potential); Nucleus membrane
General function: Involved in enzyme binding
Specific function: Functions as a sorting receptor in the Golgi compartment and as a clearance receptor on the cell surface. Required for protein transport from the Golgi apparatus to the lysosomes by a pathway that is independent of the mannose-6-phosphate receptor (M6PR). Also required for protein transport from the Golgi apparatus to the endosomes. Promotes neuronal apoptosis by mediating endocytosis of the proapoptotic precursor forms of BDNF (proBDNF) and NGFB (proNGFB). Also acts as a receptor for neurotensin. May promote mineralization of the extracellular matrix during osteogenic differentiation by scavenging extracellular LPL. Probably required in adipocytes for the formation of specialized storage vesicles containing the glucose transporter SLC2A4/GLUT4 (GLUT4 storage vesicles, or GSVs). These vesicles provide a stable pool of SLC2A4 and confer increased responsiveness to insulin. May also mediate transport from the endoplasmic reticulum to the Golgi
Domains: BNR (PF02012)

Associated metabolites:
Mannose 6-phosphate; Neurotensin

Gene Ontology:
Component: membrane part; intrinsic to membrane; cell part; integral to membrane

References:
PMID 19349973, PMID 15489334, PMID 16710414, PMID 19690332, PMID 18088087, PMID 16263699, PMID 11390366, PMID 11859376, PMID 11331584, PMID 9013611, PMID 9756851, PMID 9927419, PMID 9657377, PMID 10085125, PMID 12419319, PMID 12209882, PMID 14657016, PMID 12598608, PMID 15313463, PMID 15364913, PMID 14985763, PMID 15930396, PMID 15987945, PMID 19122660

Protein: Sortilin (gene SORT1, UniProt Q99523, HMDBP10753, locus 1p13.3|1p21.3-p13.1); also called 100 kDa NT receptor, Glycoprotein 95, Gp95, NT3, NTR3, Neurotensin receptor 3